Pathway: glycolysis
Organism: Desulfovibrio desulfuricans (strain ATCC 27774 / DSM 6949 / MB)

Class: Carbohydrate degradation

Sub-pathway: pyruvate from D-glyceraldehyde 3-phosphate
Step 2 of 5: Phosphoglycerate kinase, gene pgk (Ddes_0479), UniProt B8J4D3, EC 2.7.2.3
  (2R)-3-phosphoglycerate + ATP = (2R)-3-phospho-glyceroyl phosphate + ADP [RHEA:14801]
  Location: Cytoplasm
  Evidence for the pathway: by sequence model
Step 4 of 5: Enolase, gene eno (Ddes_2216), UniProt B8J467, EC 4.2.1.11
  (2R)-2-phosphoglycerate = phosphoenolpyruvate + H2O [RHEA:10164]
  Cofactors: Mg(2+)
  Location: Cytoplasm. Secreted. Cell surface
  Function: Catalyzes the reversible conversion of 2-phosphoglycerate (2-PG) into phosphoenolpyruvate (PEP). It is essential for the degradation of carbohydrates via glycolysis.
  Evidence for the pathway: by sequence model
